PDE1B-PDE1C complex
Homo sapiens, CORUM

The PDE1 family is encoded by three distinct genes, PDE1A, 1B and 1C with multiple N- or C- terminal splice variants within those isoforms. In vitro, PDE1 catalytic activity can be stimulated by calcium and calmodulin. Therefore PDE1 is also referred to as Ca2+/calmodulin-stimulated PDE. PDE1A and PDE1B have been shown to have a high specificity for cGMP, while PDE1C is selective for both cGMP and cAMP (PMID: 21962439).

Functions: 3',5'-cyclic-nucleotide phosphodiesterase activity; calmodulin-activated 3',5'-cyclic-GMP phosphodiesterase activity; calmodulin-activated 3',5'-cyclic-AMP phosphodiesterase activity
Drugs: Dipyridamole is a non-selective phosphodiesterase (PDE) inhibitor and protects from alpha-Syn-induced toxicity. Neuroprotective efficacy of dipyridamole in human patients appears unlikely, since it does not penetrate the blood-brain barrier. It has little effects on cAMP but mainly elevates cGMP levels. PDE1A and PDE1C isoforms are the relevant therapeutic targets of vinpocetine (PMID: 28904388). The activities of PDE1C, 3A, and 3B were directly inhibited by amlexanox (PMID: 32504661).
Cell line: HEK293 cells
Purification: far western blotting; mass spectrometry studies of complexes; flag tag
Reference: PMID 33961781

Subunits (2):
- PDE1C (phosphodiesterase 1C): Dual specificity calcium/calmodulin-dependent 3',5'-cyclic nucleotide phosphodiesterase 1C
- PDE1B (phosphodiesterase 1B): Dual specificity calcium/calmodulin-dependent 3',5'-cyclic nucleotide phosphodiesterase 1B
